A biochemical reaction

Equation
S-Adenosyl-L-methionine + Cycloartenol <=> S-Adenosyl-L-homocysteine + (24R)-24-Methylcycloart-25-en-3-beta-ol

Compounds
S-Adenosyl-L-methionine (C00019, C15H22N6O5S)
S-Adenosyl-L-homocysteine (C00021, C14H20N6O5S)
Cycloartenol (C01902, C30H50O)
(24R)-24-Methylcycloart-25-en-3-beta-ol (C11513, C31H52O)

Substrate-product pairs
S-Adenosyl-L-methionine / S-Adenosyl-L-homocysteine (RC00003)
Cycloartenol / (24R)-24-Methylcycloart-25-en-3-beta-ol (RC02680)

Name of this reaction: S-adenosyl-L-methionine:cycloartenol 24-C-methyltransferase
KEGG reaction R05760

Cross-references
RHEA: 13140
